A biochemical reaction

## Equation
(-)-Camphor + Reduced putidaredoxin + Oxygen <=> (-)-3-exo-Hydroxycamphor + Oxidized putidaredoxin + H2O

## Compounds
  H2O (C00001, H2O)
  Oxygen (C00007, O2)
  (-)-Camphor (C00809, C10H16O)
  Reduced putidaredoxin (C02069)
  Oxidized putidaredoxin (C03302)
  (-)-3-exo-Hydroxycamphor (C22610)

## Substrate-product pairs
  (-)-Camphor / (-)-3-exo-Hydroxycamphor (RC00661)

## Pathways
  Pinene, camphor and geraniol degradation (map00907)
  Microbial metabolism in diverse environments (map01120)

Name of this reaction: (-)-camphor,reduced putidaredoxin:oxygen oxidoreductase
KEGG reaction R13092

## Enzymes
  camphor 5-monooxygenase (EC 1.14.15.1)

## Orthologs
  camphor 5-monooxygenase (camC, CYP101A1, K21569)
  putidaredoxin---NAD+ reductase (camA, K21570)
  putidaredoxin (camB, K26398)
